n UDP-D-glucose + PolyGroP-WTA <=> n UDP + alpha-Glycosylated WTA
KEGG reaction R12862

Equation
n UDP-D-glucose + PolyGroP-WTA <=> n UDP + alpha-Glycosylated WTA

Pathways
Teichoic acid biosynthesis (map00552)

Enzymes
poly(glycerol-phosphate) alpha-glucosyltransferase (EC 2.4.1.52)

Orthologs
poly(glycerol-phosphate) alpha-glucosyltransferase (tagE, K00712)

Comment
Same as: R12807
